A KEGG ortholog group

[Functional classification]
KEGG Orthology (KO) > Not Included in Pathway or Brite > Unclassified: metabolism > Enzymes with EC numbers
Enzymes > 1. Oxidoreductases > 1.3  Acting on the CH-CH group of donors > 1.3.1  With NAD+ or NADP+ as acceptor > 1.3.1.121  this ortholog

Name of this ortholog: 4-amino-4-deoxyprephenate dehydrogenase
KEGG ortholog K24002
Symbol: cmlC, papC
EC: 1.3.1.121

[Cross-references]
COG: COG0287

[References]
Fernandez-Martinez LT et al. New insights into chloramphenicol biosynthesis in Streptomyces venezuelae ATCC 10712. Antimicrob Agents Chemother 58:7441-50 (2014) doi:10.1128/AAC.04272-14
Blanc V et al. Identification and analysis of genes from Streptomyces pristinaespiralis encoding enzymes involved in the biosynthesis of the 4-dimethylamino-L-phenylalanine precursor of pristinamycin I. Mol Microbiol 23:191-202 (1997) PMID:9044253
